A biochemical reaction

[Equation]
ATP + D-Ribulose 5-phosphate <=> ADP + D-Ribulose 1,5-bisphosphate

[Compounds]
- ATP (C00002, C10H16N5O13P3)
- ADP (C00008, C10H15N5O10P2)
- D-Ribulose 5-phosphate (C00199, C5H11O8P)
- D-Ribulose 1,5-bisphosphate (C01182, C5H12O11P2)

[Substrate-product pairs]
- ATP / ADP (RC00002)
- D-Ribulose 5-phosphate / D-Ribulose 1,5-bisphosphate (RC00017)

[Pathways]
- Carbon fixation by Calvin cycle (map00710)
- Metabolic pathways (map01100)
- Microbial metabolism in diverse environments (map01120)
- Carbon metabolism (map01200)

[Modules]
- Reductive pentose phosphate cycle (Calvin cycle) (M00165)

This reaction is ATP:D-ribulose-5-phosphate 1-phosphotransferase.
KEGG reaction R01523

[Enzymes]
- phosphoribulokinase (EC 2.7.1.19)

[Orthologs]
- phosphoribulokinase (PRK, prk, K00855): Arabidopsis PRK
- phosphoribulokinase (prkA_B, K28462): E. coli prkB

[Cross-references]
- RHEA: 19368
